Candidate Homo sapiens genes, from OCR of the figure and alias matching: LOX, PDGFRB, SPP1

Caption: Role of LOX in vascular remodeling and angiogenesis. The left panel indicates the regulatory mechanism of LOX in vascular remodeling. Generally, LOX promotes vascular remodeling via VSMCs migration, ECs dysfunction and ECM reorganization. In the aspect of VSMCs migration, LOX binds to substrates and induces H2O2-dependent microfilament reorganization and focal adhesion assembly which is consistent with the induction of the chemotactic response. Furthermore, LOX activity is essential to generate optimal chemotactic sensitivity of cells to chemoattractants by oxidizing specific cell surface proteins, such as PDGFR-β. In addition, LOX is affected by various stimuli in vascular disorders and may bind to certain substrates or interfere with cellular signaling and thus impair endothelial homeostasis. As for the reorganization of ECM, H2O2 produced by LOX is associated with oxidative stress that promotes p38MAPK activation, elastin structural alterations and vascular stiffness. The right panel shows the regulatory role of LOX in angiogenesis. We propose that LOX promotes angiogenesis through ECM-dependent or ECM-independent manner. In the ECM-dependent way, LOX is able to transmit signals into the cell via integrin β1 through matrix stiffness caused by ECM crosslinking to activate and transfer YAP to the nucleus by increasing p-PXN of FAK, thus upregulating target gene expression such as CD34, VEGFR2, DLL4, CXCR4, EFNB2 and IGF2, and promoting tip cell formation. ECM crosslinking can also activate the PI3K/Akt pathway and up-regulate VEGF expression. Furthermore, LOX can activate the integrin β1-PYK2 pathway and then promote the release of SPP1 which can stimulate angiogenesis. On the other hand, LOX activates Akt through PDGFR-β stimulation, resulting in increased VEGF expression, which is ECM-independent. Akt, protein kinase B; ECs, endothelial cells; FAK, focal adhesion kinase; PDGFR-β, platelet-derived growth factor receptor β; PI3K, phosphoinositide-3-kinase; p-PXN, phosphorylation of paxillin; PYK2, proline-rich tyrosine kinase 2; SPP1, secreted phosphoprotein 1; VEGF, vascular endothelial growth factor; VSMCs, vascular smooth muscle cells; YAP, yes-associated protein.
Paper: Mechanistic insight into lysyl oxidase in vascular remodeling and angiogenesis. Zhao-Jun Wang, et al. Genes Dis. 2023 May;10(3):771-785. PMC10308135, F4
Pathway figure: Mechanistic insight into lysyl oxidase in vascular remodeling and angiogenesis
